GCM2 (GCM transcription factor 2)
Homo sapiens, CollecTRI

Content: signed transcription factor to target gene interactions collected from curated and text-mined resources

Activated targets (2):
- CASR (calcium sensing receptor): SIGNOR, TRRUST; PMID 18712808
- PTH (parathyroid hormone): ExTRI, SIGNOR, TRRUST; PMID 20558332, 21713993
